Curated chemical-gene interactions, Comparative Toxicogenomics Database
Organism: Mus musculus

Effects on cell and tissue processes:
- the compound results in increased positive regulation of leukocyte adhesion to arterial endothelial cell, in Macrophages (PMID 34717031)

Compound: chloroacetaldehyde (MeSH C004656)
